Thienamycin (cpd04066) in ModelSEED biochemistry

formula C11H16N2O4S, charge 0, mass 272.0; SMILES C[C@@H](O)[C@H]1C(=O)N2C(C(=O)[O-])=C(SCC[NH3+])C[C@H]12; InChIKey WKDDRNSBRWANNC-ATRFCDNQSA-N

KEGG C06664

Formed in:
- O2 + 2-Oxoglutarate + 2,3-Dihydrothienamycin => H2O + CO2 + Succinate + Thienamycin (rxn40471)
- NS-5 => Thienamycin (rxn40475)
Consumed in:
- Acetyl-CoA + Thienamycin <=> CoA + H+ + N-Acetylthienamycin (rxn40476)